3-phosphoinositide degradation

Source: MetaCyc pathway diagram

Processes:
1. 1-phosphatidyl-1D-myo-inositol 3,4,5-trisphosphate + H2O => a 1-phosphatidyl-1D-myo-inositol 3,4-bisphosphate + phosphate
   catalysed by: HP51CN (inhibited by 2,3-diphospho-D-glycerate, p-hydroxymercuribenzoate); SKIP; phosphatidylinositide phosphatase SAC2 (needs or is activated by Mg2+); type IV inositol polyphosphate 5-phosphatase; SHIP2; phosphatidyl inositol polyphosphate 5-phosphatase [nucleus]; inositol polyphosphate 5-phosphatase OCRL1 [Golgi-associated vesicle]; phosphatidylinositol 5-phosphatase (needs or is activated by Mg2+); phosphatidylinositol/ inositol polyphosphate 5-phosphatase (needs or is activated by Mg2+); synaptojanin 1; 5PTASE; synaptojanin 2
2. H2O + a 1-phosphatidyl-1D-myo-inositol 3,4-bisphosphate => a 1-phosphatidyl-1D-myo-inositol 3-phosphate + phosphate
   catalysed by: type II inositol-polyphosphate 4-phosphatase; type I inositol-polyphosphate 4-phosphatase
3. a 1-phosphatidyl-1D-myo-inositol 3-phosphate + H2O => a 1-phosphatidyl-1D-myo-inositol + phosphate
   catalysed by: YKL212W [endoplasmic reticulum membrane]; MTMR14; PTEN; 1-phosphatidyl-1D-myo-inositol 3-phosphate phosphatase; myotubularin-related protein 3 (needs or is activated by a 1-phosphatidyl-1D-myo-inositol 5-phosphate); phosphatidylinositide phosphatase SAC1 [endoplasmic reticulum membrane]
4. H2O + 1-phosphatidyl-1D-myo-inositol 3,4,5-trisphosphate => a 1-phosphatidyl-1D-myo-inositol 4,5-bisphosphate + phosphate
   catalysed by: PTEN
5. H2O + a 1-phosphatidyl-1D-myo-inositol 4,5-bisphosphate => phosphate + a 1-phosphatidyl-1D-myo-inositol 5-phosphate
   catalysed by: IpgD; type II phosphatidylinositol 4,5-bisphosphate 4-phosphatase [late endosome membrane]; type I phosphatidylinositol 4,5-bisphosphate 4-phosphatase [late endosome membrane]
6. a 1-phosphatidyl-1D-myo-inositol 5-phosphate + H2O => a 1-phosphatidyl-1D-myo-inositol + phosphate
   catalysed by: phosphoinositide lipid phosphatase PLIP
7. H2O + a 1-phosphatidyl-1D-myo-inositol 4,5-bisphosphate => phosphate + a 1-phosphatidyl-1D-myo-inositol 4-phosphate
   catalysed by: inositol polyphosphate 5-phosphatase OCRL1 [Golgi-associated vesicle]; phosphatidyl inositol polyphosphate 5-phosphatase [nucleus]; type IV inositol polyphosphate 5-phosphatase; synaptojanin 2; synaptojanin 1; phosphatidylinositol/ inositol polyphosphate 5-phosphatase (needs or is activated by Mg2+); 5PTASE; phosphatidylinositol 5-phosphatase; SKIP; phosphatidylinositol-4,5-bisphosphate 5-phosphatase, A; phosphatidylinositide phosphatase SAC2 (needs or is activated by Mg2+)
8. a 1-phosphatidyl-1D-myo-inositol 3,4-bisphosphate + H2O => a 1-phosphatidyl-1D-myo-inositol 4-phosphate + phosphate
   catalysed by: PTEN
9. H2O + a 1-phosphatidyl-1D-myo-inositol 4-phosphate => a 1-phosphatidyl-1D-myo-inositol + phosphate
   catalysed by: YKL212W [endoplasmic reticulum membrane]; phosphatidylinositide phosphatase SAC1 [endoplasmic reticulum membrane]

Identifier: PWY-6368
